YPL071C (SGD:S000005992)
GO-CAM causal activity model. Organism: Saccharomyces cerevisiae S288C.

Annotated activities:
- YPL071C has no recorded molecular function [no data found: GO_REF:0000015]
- YPL071C has no recorded biological process [no data found: GO_REF:0000015]
Other statements:
- YPL071C (located in cytoplasm) [high throughput direct assay: PMID 14562095]
- YPL071C (located in nucleus) [high throughput direct assay: PMID 14562095]